Target: PGRMC2
Organism: Homo sapiens
Identifier: O15173
Protein name: Membrane-associated progesterone receptor component 2

Regulation collected from pathway and interaction resources:
AR (Androgen receptor) regulates transcription of PGRMC2 [HTRIdb; PMID 20610535]
FOXP3 (Forkhead box protein P3) regulates transcription of PGRMC2 [HTRIdb; PMID 20554955]
Binding partners, no direction known: ITPRIP [HINT, HuRI, IntAct; PMID 35271311, 32296183]; MFSD5 [HuRI, IntAct; PMID 32296183]; PGRMC1 [HINT, HuRI, IntAct; PMID 35271311, 32296183]; VAPA [HINT, HuRI, IntAct; PMID 35271311, 32296183]

Intercellular roles and location: intracellular, receptor, secreted, transmembrane